EC 2.6.1.50: glutamine-scyllo-inositol transaminase (BRENDA)
Reaction: L-glutamine + 2,4,6/3,5-pentahydroxycyclohexanone = 2-Oxoglutaramate + 1-amino-1-deoxy-scyllo-inositol
Class: Transferases > Transferring nitrogenous groups > Transaminases
Synonyms: aminocyclitol aminotransferase, glutamine scyllo-inosose aminotransferase, glutamine-scyllo-inosose aminotransferase, L-glutamine-keto-scyllo-inositol aminotransferase, L-glutamine-scyllo-inosose transaminase, L-glutamine:2-deoxy-scyllo-inosose, L-glutamine:2-deoxy-scyllo-inosose aminotransferase, L-glutamine:inosose aminotransferase, neo-6, tbmB
KEGG pathways: Biosynthesis of secondary metabolites; Streptomycin biosynthesis
MetaCyc pathways: hygromycin B biosynthesis; kanamycin biosynthesis; paromamine biosynthesis I; paromamine biosynthesis II; streptomycin biosynthesis
BRENDA pathways: kanamycin biosynthesis

Protein in Micromonospora echinospora: ATCC 15835 [Lucher 1989]
Natural substrates and products in Micromonospora echinospora: L-glutamine + 2,4,6/3,5-pentahydroxycyclohexanone <=> 2-oxoglutaramate + 1-amino-1-deoxy-scyllo-inositol (2-deoxystreptamine biosynthesis) [Lucher 1989]
Substrates and products in Micromonospora echinospora: 2-deoxystreptamine + 2-ketoglutaramate <=> 2-deoxy-keto-inosamine + L-glutamine [Lucher 1989]; 2-deoxystreptamine + 2-oxoglutaramate <=> 2-deoxy-scyllo-inositol + L-glutamine [Lucher 1989]; 2-deoxystreptamine + keto-scyllo-inositol <=> 2-deoxy-scyllo-inositol + amino-deoxy-keto-scyllo-inositol [Lucher 1989]; aminodeoxy-scyllo-inositol + 2-oxoglutaramate <=> scyllo-inositol + L-glutamine [Lucher 1989]; aminodeoxy-scyllo-inositol + keto-scyllo-inositol <=> amino-scyllo-inositol + aminodeoxy-keto-scyllo-inositol [Lucher 1989]; L-glutamine + 2,4,6/3,5-pentahydroxycyclohexanone <=> 2-oxoglutaramate + 1-amino-1-deoxy-scyllo-inositol (keto-scyllo-inositol) [Lucher 1989]; L-glutamine + 2-oxoadipate <=> 2-oxoglutaramate + L-2-amino-1,6-hexandioate [Lucher 1989]; L-glutamine + 2-oxobutyrate <=> 2-oxoglutaramate + 2-aminobutyrate [Lucher 1989]; L-glutamine + 2-oxocaproate <=> 2-oxoglutaramate + L-norleucine [Lucher 1989]; L-glutamine + 2-oxoglutaramate <=> 2-oxoglutaramate + L-glutamine [Lucher 1989]; L-glutamine + 2-oxoglutarate <=> 2-oxoglutaramate + L-glutamate [Lucher 1989]; L-glutamine + 2-oxovalerate <=> 2-oxoglutaramate + L-norvaline [Lucher 1989]; L-glutamine + DL-epi-inosose <=> 2-oxoglutaramate + amino-deoxy-inosose [Lucher 1989]; L-glutamine + glyoxalate <=> 2-oxoglutaramate + glycine [Lucher 1989]; L-glutamine + oxaloacetate <=> 2-oxoglutaramate + L-aspartate [Lucher 1989]; L-glutamine + pyruvate <=> 2-oxoglutaramate + L-alanine [Lucher 1989]; N3-methyl-2-deoxy-streptamine + keto-scyllo-inositol <=> 3-methylamino-2-deoxy-scyllo-inositol + 1-amino-1-deoxy-scyllo-inositol [Lucher 1989]; N3-methyl-2-deoxystreptamine + 2-oxoglutaramate <=> 3-methylamino-2-deoxy-scyllo-inositol + L-glutamine [Lucher 1989]; streptamine + 2-oxoglutaramate <=> amino-scyllo-inositol + L-glutamine [Lucher 1989]; streptamine + keto-scyllo-inositol <=> amino-scyllo-inositol + amino-deoxy-keto-scyllo-inositol [Lucher 1989]
Cofactors in Micromonospora echinospora: pyridoxal 5'-phosphate [Lucher 1989]
Inhibitors (-) in Micromonospora echinospora: 5,5'-dithio-bis(2-nitrobenzoic acid) (reduces specific activity by 50%) [Lucher 1989]; p-hydroxymercuribenzoate (reduces specific activity by 50%) [Lucher 1989]
Specific activity in Micromonospora echinospora: 0.24 µmol/min/mg [Lucher 1989]
Source tissue in Micromonospora echinospora: mycelium [Lucher 1989]
Molecular weight in Micromonospora echinospora: 64000-76000 Da (gel filtration) [Lucher 1989]
pH optimum in Micromonospora echinospora: 7.5-8.5 [Lucher 1989]
pH range in Micromonospora echinospora: 7.5-9 [Lucher 1989]
Thermal stability in Micromonospora echinospora: 50 °C (heat labile, loses all activity upon incubation for 20 min) [Lucher 1989]
Stability in Micromonospora echinospora: activity rapidly lost when dialyzed [Lucher 1989]
Storage in Micromonospora echinospora: -20°C, stored at concentrations greater than 1mg/ml, stable for several months with little loss of activity [Lucher 1989]; 4°C, inactivated within 1 month [Lucher 1989]
Application in Micromonospora echinospora: pharmacology (2-deoxystreptamine is a component of numerous clinically important antibiotics such as gentamicin, neomycin, tobramycin, amikacin and hygromycin) [Lucher 1989]
Names used in Micromonospora echinospora: aminocyclitol aminotransferase [Lucher 1989]

Protein in Streptomyces griseus: ATCC 12475 [Walker 1975]; N2-3-11, DSM 40236 [Ahlert 1997]
Natural substrates and products in Streptomyces griseus: L-glutamine + 2,4,6/3,5-pentahydroxycyclohexanone <=> 2-oxoglutaramate + 1-amino-1-deoxy-scyllo-inositol [Walker 1975]; L-glutamine + 2,4,6/3,5-pentahydroxycyclohexanone <=> 2-oxoglutaramate + 1-amino-1-deoxy-scyllo-inositol (streptidine subpathway of streptomycin biosynthesis) [Ahlert 1997]
Substrates and products in Streptomyces griseus: L-glutamine + 2,4,6/3,5-pentahydroxycyclohexanone <=> 2-oxoglutaramate + 1-amino-1-deoxy-scyllo-inositol [Ahlert 1997]; L-glutamine + scyllo-inosose <=> scyllo-inosamine + 2-oxoglutaramate (product: spontaneously cyclization of 2-oxoglutaramate to 2-pyrrolidone-5-hydroxy-5-carboxylic acid) [Ahlert 1997]
Cofactors in Streptomyces griseus: pyridoxal 5'-phosphate [Walker 1975]
Source tissue in Streptomyces griseus: mycelium [Walker 1975]
Subunits in Streptomyces griseus: dimer (2 * 45000, SDS-PAGE) [Ahlert 1997]
Molecular weight in Streptomyces griseus: 45000 Da (2 * 45000, SDS-PAGE) [Ahlert 1997]; 45500 Da (SDS-PAGE) [Ahlert 1997]; 95000-100000 Da (gel filtration) [Ahlert 1997]
Storage in Streptomyces griseus: 6°C, purified enzyme stable for several weeks [Ahlert 1997]
Cloning in Streptomyces griseus: gene StsC identified, cloned by PCR and expressed in Escherichia coli BL21 and Streptomyces lividans [Ahlert 1997]
Purification in Streptomyces griseus: recombinant enzyme, pJAW76-2, expressed in Streptomyces lividans [Ahlert 1997]

Protein in Streptomyces fradiae: neoB (Q53U20) (neoB (Q53U20): IFO12773, nucleotide sequence deposited with the same accession number in EMBL/GenBank; neoB (Q53U20): IFO 13147, nucleotide sequence deposited with the same accession number in EMBL/GenBank) [Tamegai 2002]; neoB (Q53U20) (overexpression in Escherichia coli) [Huang 2005]; neoB (Q53U20) [Kurumbang 2008]
Substrates and products in Streptomyces fradiae: 2-deoxy-scyllo-inosose + L-glutamine -> 2-deoxy-scyllo-inosamine + 2-ketoglutaramate [Huang 2005]; 2-deoxystreptamine + pyruvate <=> 2-keto-inosose + L-alanine [Huang 2005]; the enzyme is responsible for 2-deoxystreptamine production [Kurumbang 2008]
Subunits in Streptomyces fradiae: x * 46951, His6-tagged protein, claculated, x * 45000, His6-tagged protein, SDS-PAGE [Huang 2005]
Molecular weight in Streptomyces fradiae: 45000 Da (x * 46951, His6-tagged protein, claculated, x * 45000, His6-tagged protein, SDS-PAGE) [Huang 2005]; 46951 Da (x * 46951, His6-tagged protein, claculated, x * 45000, His6-tagged protein, SDS-PAGE) [Huang 2005]
Cloning in Streptomyces fradiae: btrS homologous gene identified and sequenced [Tamegai 2002]; the gene is cloned into pIBR25, a Streptomyces expression vector and transformed into a non-aminoglycoside-producing host, Streptomyces venezuelae YJ003, for heterologous expression [Kurumbang 2008]
Application in Streptomyces fradiae: pharmacology (biosynthesis of aminoglycoside antibiotics) [Tamegai 2002]
Names used in Streptomyces fradiae: L-glutamine:2-deoxy-scyllo-inosose [Tamegai 2002]; neo-6 [Huang 2005]; L-glutamine:2-deoxy-scyllo-inosose aminotransferase [Kurumbang 2008]

Protein in Streptomyces hygroscopicus: subsp. glebosus ATCC 14607 [Walker 1975, Walker 1995]; subsp. glebosus DSM 40823 [Ahlert 1997]
Natural substrates and products in Streptomyces hygroscopicus: L-glutamine + 2,4,6/3,5-pentahydroxycyclohexanone <=> 2-oxoglutaramate + 1-amino-1-deoxy-scyllo-inositol [Walker 1975, Walker 1995, Ahlert 1997]
Substrates and products in Streptomyces hygroscopicus: L-glutamine + 1D-4-keto-myo-inositol <=> 2-oxoglutaramate + amino-deoxy-1D-4-keto-myo-inositol [Walker 1975]; L-glutamine + 2-oxoglutarate <=> 2-oxoglutaramate + L-glutamate [Walker 1975]; L-glutamine + pyruvate <=> 2-oxoglutaramate + L-alanine [Walker 1975]; myo-inositol + diaminocyclitol + oxaloacetate <=> amino-deoxyinositol + ketoaminocyclitol + malate [Walker 1995]; myo-inositol + glutamine + oxalacetate <=> amino-deoxyinositol + 2-oxoglutarate + malate + NH4+ [Walker 1995]; N3-methyl-2-deoxy-streptamine + inosose <=> aminodeoxyinositol + 1-keto-2-deoxy-3-methylaminodeoxy-scyllo-inositol [Walker 1995]
Cofactors in Streptomyces hygroscopicus: pyridoxal 5'-phosphate [Walker 1975]
Source tissue in Streptomyces hygroscopicus: mycelium [Walker 1975, Walker 1995]

Protein in Streptomyces netropsis: ATCC 19756 [Walker 1995]
Natural substrates and products in Streptomyces netropsis: L-glutamine + 2,4,6/3,5-pentahydroxycyclohexanone <=> 2-oxoglutaramate + 1-amino-1-deoxy-scyllo-inositol [Walker 1995]
Substrates and products in Streptomyces netropsis: myo-inositol + diaminocyclitol + oxaloacetate <=> amino-deoxyinositol + ketoaminocyclitol + malate [Walker 1995]; myo-inositol + glutamine + oxalacetate <=> amino-deoxyinositol + 2-oxoglutarate + malate + NH4+ [Walker 1995]; N3-methyl-2-deoxy-streptamine + inosose <=> aminodeoxyinositol + 1-keto-2-deoxy-3-methylaminodeoxy-scyllo-inositol [Walker 1995]
Source tissue in Streptomyces netropsis: mycelium [Walker 1995]
Application in Streptomyces netropsis: pharmacology (spectinomycin production) [Walker 1995]
Names used in Streptomyces netropsis: L-glutamine:inosose aminotransferase [Walker 1995]

Protein in Streptoalloteichus tenebrarius: expression in Escherichia coli [Kharel 2003]; studied in [Kharel 2005]
Natural substrates and products in Streptoalloteichus tenebrarius: 2-deoxy-scyllo-inosose + L-glutamine -> 2-deoxy-scyllo-inosamine + 2-ketoglutaramate (tbmB catalyzes the second step of the DOS biosynthetic pathway during the biosynthesis of 2-deoxystreptamine, a subunit of tobramycin, in Streptomyces tenebrarius) [Kharel 2005]
Substrates and products in Streptoalloteichus tenebrarius: 2-deoxy-scyllo-inosose + L-glutamine -> 2-deoxy-scyllo-inosamine + 2-oxoglutaramate [Kharel 2003]; scyllo-inosose + L-glutamine -> scyllo-inosamine + 2-oxoglutaramate [Kharel 2003]; 2-deoxy-scyllo-inosose + L-glutamine -> 2-deoxy-scyllo-inosamine + 2-ketoglutaramate [Kharel 2005]
Cloning in Streptoalloteichus tenebrarius: expressed heterologously in Escherichia coli [Kharel 2005]
Names used in Streptoalloteichus tenebrarius: tbmB [Kharel 2003, Kharel 2005]

Protein in Streptomyces bikiniensis: ATCC 11062 [Walker 1975]; NRRL 1049b [Ahlert 1997]
Natural substrates and products in Streptomyces bikiniensis: L-glutamine + 2,4,6/3,5-pentahydroxycyclohexanone <=> 2-oxoglutaramate + 1-amino-1-deoxy-scyllo-inositol [Walker 1975, Ahlert 1997]
Cofactors in Streptomyces bikiniensis: pyridoxal 5'-phosphate [Walker 1975]
Source tissue in Streptomyces bikiniensis: mycelium [Walker 1975]
Thermal stability in Streptomyces bikiniensis: 55 °C (relatively resistant to heating for 5 min) [Walker 1975]
Stability in Streptomyces bikiniensis: pyridoxal 5'-phosphate or pyruvate stabilizes during dialysis [Walker 1975]

Protein in Niallia circulans: studied in [Tamegai 2002, Yokoyama 2005]
Reaction and mechanism in Niallia circulans: L-glutamine + 2,4,6/3,5-pentahydroxycyclohexanone = 2-oxoglutaramate + 1-amino-1-deoxy-scyllo-inositol (mechanism, enzyme distinguishes the enantiotopic amino groups of 2-deoxystreptamine but accepts both enantiomers of 2-deoxy-scyllo-inosose to give a racemic product) [Yokoyama 2005]
Natural substrates and products in Niallia circulans: enzyme is also involved in transamination of a putative aminoketone intermediate in 2-deoxystreptamine synthesis [Yokoyama 2005]
Substrates and products in Niallia circulans: 2-deoxy-scyllo-inosose + L-glutamine <=> 2-deoxy-scyllo-inosamine + 2-oxoglutaramate (accepts both enantiomers to give a racemic product) [Yokoyama 2005]
Cofactors in Niallia circulans: pyridoxal 5'-phosphate [Yokoyama 2005]
Cloning in Niallia circulans: btrS gene identified and heterologously expressed [Tamegai 2002]

Protein in Streptomyces griseocarneus: ATCC 12628 [Walker 1995]
Natural substrates and products in Streptomyces griseocarneus: L-glutamine + 2,4,6/3,5-pentahydroxycyclohexanone <=> 2-oxoglutaramate + 1-amino-1-deoxy-scyllo-inositol [Walker 1995]
Substrates and products in Streptomyces griseocarneus: N3-methyl-2-deoxy-streptamine + inosose <=> aminodeoxyinositol + 1-keto-2-deoxy-3-methylaminodeoxy-scyllo-inositol [Walker 1995]
Source tissue in Streptomyces griseocarneus: mycelium [Walker 1995]
Application in Streptomyces griseocarneus: pharmacology (5'-hydroxystreptomycin production) [Walker 1995]

Protein in Streptomyces ornatus: ATCC 23265 [Walker 1975]
Natural substrates and products in Streptomyces ornatus: L-glutamine + 2,4,6/3,5-pentahydroxycyclohexanone <=> 2-oxoglutaramate + 1-amino-1-deoxy-scyllo-inositol [Walker 1975]
Cofactors in Streptomyces ornatus: pyridoxal 5'-phosphate [Walker 1975]
Source tissue in Streptomyces ornatus: mycelium [Walker 1975]

Protein in Niallia circulans SANK 72073: studied in [Yokoyama 2005]
Natural substrates and products in Niallia circulans SANK 72073: enzyme is also involved in transamination of a putative aminoketone intermediate in 2-deoxystreptamine synthesis [Yokoyama 2005]
Substrates and products in Niallia circulans SANK 72073: 2-deoxy-scyllo-inosose + L-glutamine <=> 2-deoxy-scyllo-inosamine + 2-oxoglutaramate (accepts both enantiomers to give a racemic product) [Yokoyama 2005]

Protein in Streptomyces fradiae NCIMB 8233: neoB (Q53U20) (overexpression in Escherichia coli) [Huang 2005]
Substrates and products in Streptomyces fradiae NCIMB 8233: 2-deoxy-scyllo-inosose + L-glutamine -> 2-deoxy-scyllo-inosamine + 2-ketoglutaramate [Huang 2005]; 2-deoxystreptamine + pyruvate <=> 2-keto-inosose + L-alanine [Huang 2005]

Protein in Streptomyces bikiniensis NRRL 1049b: NRRL 1049b [Ahlert 1997]
Natural substrates and products in Streptomyces bikiniensis NRRL 1049b: L-glutamine + 2,4,6/3,5-pentahydroxycyclohexanone <=> 2-oxoglutaramate + 1-amino-1-deoxy-scyllo-inositol [Ahlert 1997]

Protein in Streptoalloteichus hindustanus: alloG (Q6F6I1) (JCM4433, nucleotide sequence deposited with the same accession number in EMBL/GenBank) [Tamegai 2002]
Cloning in Streptoalloteichus hindustanus: btrS homologous gene identified and sequenced [Tamegai 2002]

Protein in Streptomyces ribosidificus: rbmB (Q4R0W2) (JCM4923, nucleotide sequence deposited with the same accession number in EMBL/GenBank) [Tamegai 2002]
Cloning in Streptomyces ribosidificus: btrS homologous gene identified and sequenced [Tamegai 2002]

Protein in no activity in Escherichia coli: host strain, free of enzymatic activity [Ahlert 1997]

Protein in no activity in Streptomyces lividans: 66 strain TK23, host strains, free of enzymatic activity; 66 strain 1326 [Ahlert 1997]

References:
[Walker 1975] Walker, J.B. L-glutamine:keto-scyllo-inositol aminotransferase (1975), Methods Enzymol., 43, 439-443.
[Lucher 1989] Lucher, L.A.; Chen, Y.M.; Walker, J.B. Reactions catalyzed by purified L-glutamine:keto-scyllo-inositol aminotransferase, an enzyme required for biosynthesis of aminocyclitol antibiotics (1989), Antimicrob. Agents Chemother., 33, 452-459.
[Walker 1995] Walker, J.B. Enzymic synthesis of aminocyclitol moieties of aminoglycoside antibiotics from inositol by Streptomyces sp.: detection of glutamine-aminocyclitol aminotransferase and diaminocyclitol aminotransferase activities in a spectinomycin producer (1995), J. Bacteriol., 177, 818-822.
[Ahlert 1997] Ahlert, J.; Distler, J.; Mansouri, K.; Piepersberg, W. Identification of stsC, the gene encoding the L-glutamine:scyllo-inosose aminotransferase from streptomycin-producing Streptomycetes (1997), Arch. Microbiol., 168, 102-113.
[Tamegai 2002] Tamegai, H.; Eguchi, T.; Kakinuma, K. First identification of Streptomyces genes involved in the biosynthesis of 2-deoxystreptamine-containing aminoglycoside antibiotics: genetic and evolutionary analysis of L-glutamine:2-deoxy-scyllo-inose aminotransferase genes (2002), J. Antibiot., 55, 1016-1018.
[Kharel 2003] Kharel, M.K.; Subba, B.; Lee, H.C.; Liou, K.; Woo, J.S.; Sohng, J.K. An approach for cloning biosynthetic genes of 2-deoxystreptamine-containing aminocyclitol antibiotics: isolation of a biosynthetic gene cluster of tobramycin from Streptomyces tenebrarius (2003), Biotechnol. Lett., 25, 2041-2047.
[Yokoyama 2005] Yokoyama, K.; Kudo, F.; Kuwahara, M.; Inomata, K.; Tamegai, H.; Eguchi, T.; Kakinuma, K. Stereochemical recognition of doubly functional aminotransferase in 2-deoxystreptamine biosynthesis (2005), J. Am. Chem. Soc., 127, 5869-5874.
[Huang 2005] Huang, F.; Haydock, S.F.; Mironenko, T.; Spiteller, D.; Li, Y.; Spencer, J.B. The neomycin biosynthetic gene cluster of Streptomyces fradiae NCIMB 8233: characterization of an aminotransferase involved in the formation of 2-deoxystreptamine (2005), Org. Biomol. Chem., 3, 1410-1418.
[Kharel 2005] Kharel, M.K.; Subba, B.; Lee, H.C.; Liou, K.; Sohng, J.K. Characterization of L-glutamine:2-deoxy-scyllo-inosose aminotransferase (tbmB) from Streptomyces tenebrarius (2005), Bioorg. Med. Chem. Lett., 15, 89-92.
[Kurumbang 2008] Kurumbang, N.P.; Oh, T.J.; Liou, K.; Sohng, J.K. Heterologous production and detection of recombinant directing 2-deoxystreptamine (DOS) in the non-aminoglycoside-producing host Streptomyces venezuelae YJ003 (2008), J. Microbiol. Biotechnol., 18, 866-873.